n-(n-nonyl)-deoxygalactonojirimycin
Rattus norvegicus, Comparative Toxicogenomics Database, MeSH C478942

Interactions in context:
- [n-(n-nonyl)-deoxygalactonojirimycin results in decreased activity of UGCG protein] which results in decreased susceptibility to Cadmium (PMID 21436125)

Effects on cell and tissue processes:
- [n-(n-nonyl)-deoxygalactonojirimycin results in decreased activity of UGCG protein] inhibits the reaction [nickel chloride affects response to toxic substance], in Kidney Tubules, Proximal, Cell Line (PMID 24448832)
